Pathway figure: Effect of Light Quality on Metabolomic, Ionomic, and Transcriptomic Profiles in Tomato Fruit
Paper: Effect of Light Quality on Metabolomic, Ionomic, and Transcriptomic Profiles in Tomato Fruit. Lingran Xiao, et al. Int J Mol Sci. 2022 Nov;23(21):13288. PMC9654364, F11

Caption: Transcriptomic profile and metabolic profiles of the tocopherol biosynthetic pathway, including methyl erythritol (MEP) pathway (red), Shikimate (SK) pathway (green), and vitamin E core pathway (blue). Significant differences were found in the transcription level of IPI, GGPS, HPPD, and VTE3 in RDFR vs. WHFR, VTE4 in BLFR vs. WHFR, and VTE1, GGDR (101262299; >2 FC) and GGDR (101266160) in WHFR vs. other treatments. Red and blue rectangles indicate higher and lower levels, respectively, than the mean of all treatments. Values indicate the z-score in the legend. β-tocopherol (B) and α-tocopherol (C) concentrations in fruits treated with different light treatments. Values indicate the mean ± SE (n = 3). Different letters indicate significant differences at p < 0.05 by an independent t-test. BLFR, RDFR, and WHFR refer to blue, red, and white light-treated fruits, respectively.
